Relations of Homo sapiens PIGQ in Comparative Toxicogenomics Database, through Pathway Commons
This database curates links between chemicals and genes. Its gene-to-gene pairs are inferred by rule, often only because both genes are linked to the same chemical, so the cited papers may not show a direct effect.

PIGQ has its expression controlled by INS [PMID 28628672].
PIGQ is affected by 3-isobutyl-1-methyl-7H-xanthine [PMID 28628672]; Copper [PMID 24690739]; acrylamide [PMID 32763439]; aflatoxin B1 [PMID 27153756]; aristolochic acid A [PMID 33212167]; atrazine [PMID 22378314]; benzo[a]pyrene [PMID 27901495]; bisphenol A [PMID 28628672]; bisphenol F [PMID 28628672]; cadmium atom [PMID 24376830]; cobalt dichloride [PMID 19320972]; cyclosporin A [PMID 27989131]; dexamethasone [PMID 28628672]; diazinon [PMID 22964155]; disulfiram [PMID 24690739]; doxorubicin [PMID 29803840]; hydroquinone O-beta-D-glucopyranoside [PMID 17103032]; indometacin [PMID 28628672]; kojic acid [PMID 16595896]; temozolomide [PMID 31758290]; valproic acid [PMID 29154799].